MNXR185918: reaction in the MetaNetX namespace

Reaction: (11R)-dihydroartemisinate + Flavin + H2O = Reduced flavin + O2 + (11R)-dihydroartemisinic aldehyde
Not balanced or not checked.
Compounds:
- (11R)-dihydroartemisinate (MNXM11368; chebi:143905), C15H23O2, charge -1, SMILES CC1=C[C@H]2[C@@H](CC1)[C@H](C)CC[C@H]2[C@@H](C)C(=O)[O-]
- Flavin (MNXM729101; seedM:cpd11630), C12H9N4O2*, charge 0, SMILES [*]N1C2=CC(C)=C(C)C=C2N=C2C(=O)NC(=O)N=C21
- H2O (WATER; mnx:WATER), H2O, charge 0, SMILES [H]O[H]
- Reduced flavin (MNXM728242; seedM:cpd21035), C12H11N4O2*, charge 0, SMILES [*]N1C2=CC(C)=C(C)C=C2NC2C(=O)NC(=O)N=C21
- O2 (MNXM735438; chebi:15379), O2, charge 0, SMILES O=O
- (11R)-dihydroartemisinic aldehyde (MNXM9378; chebi:64691), C15H24O, charge 0, SMILES CC1=C[C@H]2[C@@H](CC1)[C@H](C)CC[C@H]2[C@@H](C)C=O

The same reaction in each source database:
- ModelSEED rxn44752: O2 + Reduced flavin + (11R)-dihydroartemisinic aldehyde = H2O + 2 H+ + Flavin + dihydroarteannuic acid
